Pathway figure: AGE–RAGE-mediated endothelial dysfunction closing the loop in CRHM syndrome
Paper: Pathophysiology and emerging biomarkers of cardiovascular-renal-hepato-metabolic syndrome. John Nzobokela, et al. Front Cardiovasc Med. 2025;12(NA). PMC12605086, F6
Automatic matches of the figure's words to Homo sapiens gene names (unchecked): NFKB1, TGFB1, TGFB2, TGFB3, FOS, FOSB, JUN, JUNB, JUND, IL1B, IL6, TNF, CCL2, ICAM1, VCAM1, SERPINE1, VEGFA, VEGFB, VEGFC, VEGFD, PGF, AGER, MOK, EDN1, PRRT2, PRKCA, PRKCB, PRKCD, PRKCE, PRKCG, PRKCH, PRKCI, PRKCQ, PRKCZ, PRKD3, DECR1, CYBA, CYBB, DUOX1, DUOX2, NCF1, NCF2, NCF4, NOX1, NOX3, NOX4, NOX5, RAC1

Caption: Mechanisms of AGE–RAGE-mediated endothelial dysfunction closing the loop in CRHM syndrome. AGEs, formed through the Maillard reaction under hyperglycemic and oxidative conditions, bind to their RAGE on cell surfaces. This activates intracellular signaling pathways, including NF-κB and AP-1, leading to upregulation of pro-inflammatory cytokines such as IL-1, IL-6, MCP-1, TNF-α, adhesion molecules like ICAM-1, VCAM-1, E-selectin, PAI-1, and VEGF. These mediators promote inflammation, leukocyte adhesion, and angiogenesis. AGE–RAGE interaction also stimulates NADPH oxidase, increasing reactive oxygen species (ROS) production and causing mitochondrial dysfunction. ROS reduce NO bioavailability and activate protein kinase C and endothelin-1 signaling, leading to vasoconstriction, impaired vasodilation, and endothelial dysfunction. Concurrently, TGF-β and AP-1 further increase fibrotic responses in organs such as the kidney and liver, contributing to fibrosis and multi-organ damage. AGEs, advanced glycation end-products; RAGE, receptor for AGE; NF-κB, nuclear factor-kappa B; AP-1, activator protein-1; ROS, reactive oxygen species; NO, nitric oxide; PKC, protein kinase C; ET-1, endothelin-1; TGF-β, transforming growth factor-beta; VEGF—vascular endothelial growth factor; ICAM-1, intercellular adhesion molecule-1; VCAM-1, vascular cell adhesion molecule-1; PAI-1, plasminogen activator inhibitor-1; MCP-1, monocyte chemoattractant protein-1; and TNF-α, tumor necrosis factor-alpha. Created using Biorender, licensed under Academic License
